Dysregulation of Cell Death in Human Chronic Inflammation
Dysregulation of Cell Death in Human Chronic Inflammation. Yue Li, et al. Cold Spring Harb Perspect Biol. 2020 Jul;12(7):a037036. PMC7328459, F1

The tumor necrosis factor receptor 1 (TNFR1) signaling pathway as a master regulator of inflammation and cell death. TNFR1 encountering TNF nucleates complex I, which includes TNFR1-associated death domain protein (TRADD), receptor-interacting protein kinase 1 (RIPK1), TNFR1-associated factor 2 (TRAF2), cellular inhibitor of apoptosis proteins 1 and 2 (cIAP1/2), and the linear ubiquitin chain assembly complex (LUBAC) composed of heme-oxidized IRP2 ubiquitin ligase 1 (HOIL-1), HOIL1-interacting protein (HOIP), and SHANK-associated RH domain-interacting protein (SHARPIN). Polyubiquitinated RIPK1 recruits the IκB kinase (IKK) complex (composed of the NF-κB essential modulator [NEMO], IKKα, and IKKβ) and the TAK1 complex, which mediate NF-κB and MAPK signaling. Degradation of phosphorylated IκB mediates translocation of p50 and RelA to the nucleus and transcription of proinflammatory and prosurvival NF-κB target genes. The stability of complex I is regulated by deubiquitinating enzymes such as A20, cylindromatosis (CYLD), and OTU deubiquitinase with linear linkage specificity (OTULIN). Formation of complex II containing Fas-associated protein with death domain (FADD), caspase-8, TRADD, and RIPK1 can trigger apoptosis. If the activity of caspase-8 is compromised, RIPK3 interacts with RIPK1 via its RHIM domain. Autophosphorylated RIPK3 leads to recruitment, phosphorylation, and oligomerization of the pseudokinase mixed lineage kinase domain-like (MLKL). Translocation of activated MLKL to the plasma membrane results in necroptosis. Proteins highlighted by red frames indicate that mutations in the corresponding genes have been reported as monogenic causes for primary immunodeficiencies.

Automatic matches of the figure's words to Homo sapiens gene names (unchecked): C2, TAB1, TRAF2, TRAF5, TAB2, RELA, TNF, TRADD, RIPK1, SHARPIN, OTULIN, CYLD, FADD, RIPK3
Automatic matches of the figure's words to Mus musculus gene names (unchecked): C2, Tab1, Traf2, Traf5, Tab2, Rela, Tnf, Tradd, Ripk1, Sharpin, Otulin, Cyld, Fadd, Ripk3
